Organism: Mus musculus
Source: TRRUST v2
Content: regulatory links found by sentence-based text mining and checked by hand

Activated targets (1):
- Pttg1ip (pituitary tumor-transforming 1 interacting protein): PMID 15886233

Transcription factor: Pttg1 (pituitary tumor-transforming gene 1)
